SynGO synapse annotation of Stx4
GO-CAM causal activity model. Organism: Rattus norvegicus.
Rationale: FIGURE 6: Stx4 knock down blocks TfR-SEP membrane insertion following stimulation with Bic/Gly suggesting Syntaxin-4 mediates activity-triggered exocytosis in dendrites/spines FIGURE 7: Stx4 deltaTM prevents LTP in Schaffer collaterals. LTP was induced by depolarizing the cell to 0 mV and delivering 200 stimuli at 2 Hz. Using standard intracellular solution, this induction protocol reliably triggered robust sustained potentiation of EPSC amplitudes to 172 ± 18% of baseline (Figure 7A). However, LTP was almost completely abolished (EPSC amplitudes 111 ± 19% of baseline) when purified Stx4DTM (2.5 mM) was included in the recording solution. 19/6/2018 Pim - Fig.3: "AMPA Receptors are Directly Inserted Into the Spine Plasma Membrane" - Fig.5: "Stx4 Marks Sites of Exocytosis at the Spine Membrane". Experimental description: M&M: Hippocampal neuron cultures were prepared from E18 RAT embryos LTP experiments were performed using transverse hippocampal slices cut from C57Bl/6 MICE (350 mm,

Annotated activities:
1. activity of Stx4 [PMID 20434989]
   part of: exocytic insertion of neurotransmitter receptor to postsynaptic membrane (occurs in Schaffer collateral - CA1 synapse) [PMID 20434989]

Gene products: Stx4